GntR regulon
Klebsiella pneumoniae subsp. pneumoniae MGH 78578, RegPrecise 3

Biological process: Gluconate utilization
Effector: Gluconate
Regulator family: LacI
Regulator locus tag: KPN_03802
Regulog: GntR - Enterobacteriales
Regulator type: Transcription factor
Regulation mode: repressor
Size: 5 genes in 3 operons
Method: comparative genomics reconstruction; positions are relative to the first gene's start codon

Regulated operons:
- gntT. Sites: ACATGTTACCCGTATCATCC at -180 (score 5.5); TGACGTTACCCATAACAAAT at -36 (score 4.9). Genes: gntT (KPN_03785): High-affinity H+/gluconate symporter.
- gntK-gntU. Sites: CAATGTTACCGATAACAGTT at -58 (score 6.4); AACAGTTACCCGTAACAATT at -45 (score 5.6). Genes: gntK (KPN_03801): Thermoresistant gluconokinase (EC 2.7.1.12); gntU (KPN_03800): Low-affinity gluconate transporter.
- edd-eda. Sites: TTATTTTACCGGTAACATGA at -211 (score 6.3); CAATGTTACGGGTAACAAAT at -2 (score 5.4). Genes: edd (KPN_02366): 6-phosphogluconate dehydratase (EC 4.2.1.12); eda (KPN_02365): 2-keto-3-deoxygluconate 6-phosphate aldolase (EC 4.1.2.14).
